grhl1 (ZFIN:ZDB-GENE-030131-3665)
Organism: Danio rerio
Type: Gene Ontology causal activity model

Annotated activities:
- grhl1 acts causally upstream of or within epidermis development [PMID 19757382]
- grhl1 acts causally upstream of or within epiboly [PMID 28886269]
- grhl1 acts causally upstream of or within not keratinocyte development [PMID 19757382]
- grhl1 acts causally upstream of or within desmosome organization [PMID 25896282]
- grhl1 acts causally upstream of or within inner ear development [PMID 25896282]
Other statements:
- grhl1 (located in cytoplasm) [PMID 19757382]